Trhde: innate immunity interactions
Curated in InnateDB. Organism: Mus musculus.

- Zfp322a interacts with Trhde (physical association; Trhde dna). chromatin immunoprecipitation array, embryonic stem cell line, PMID 24550733